SRP9 (Homo sapiens): relations recorded in Comparative Toxicogenomics Database
This database curates links between chemicals and genes. Its gene-to-gene pairs are inferred by rule, often only because both genes are linked to the same chemical, so the cited papers may not show a direct effect.

SRP9 has its expression controlled by FGF2 [PMID 37664457]; INS [PMID 28628672]; TP53 [PMID 15016801].
SRP9 has its state changed by ALDH2 [PMID 20043646, 25263579]; APP [PMID 17964426, 20043646]; AQP7 [PMID 11972053, 32406909]; AQP9 [PMID 11972053, 19341753, 32406909]; AS3MT [PMID 28537708, 32406909]; BGN [PMID 20043646, 35234341]; CP [PMID 12572680, 20043646]; CTSL [PMID 23968587, 32406909]; GSTO1 [PMID 16930657, 32406909]; OGA; OTUB1 [PMID 20043646, 35234341]; PNP [PMID 12928150, 19248796, 32406909]; SLC7A11 [PMID 20043646, 35234341]; SLCO1B1 [PMID 16479312, 32406909].
SRP9 is affected by 2-methylcholine [PMID 21179406]; 3-isobutyl-1-methyl-7H-xanthine [PMID 28628672]; 4-hydroxynon-2-enal; 5-fluorouracil; CGP 52608 [PMID 28238834]; Gold [PMID 25523186]; N(alpha)-methyl-L-tryptophan [PMID 31054353]; Resveratrol [PMID 23557933]; aristolochic acid A [PMID 33212167]; arsenite(3-) [PMID 32406909]; atrazine [PMID 22378314]; benzo[a]pyrene [PMID 27901495]; bisphenol A [PMID 29275510, 30903817, 33670352, 34186270]; bisphenol F [PMID 28628672]; chloropicrin [PMID 26352163]; cisplatin [PMID 27392435]; copper(II) sulfate [PMID 16973896, 19549813]; cyclosporin A [PMID 25562108]; dexamethasone [PMID 28628672]; dicrotophos [PMID 28302478]; doxorubicin [PMID 29385562]; enzyme inhibitor [PMID 23301498]; ethanol [PMID 29432896]; fonofos [PMID 22847954]; gold molecular entity [PMID 34973136].
SRP9 is affected by hydralazine [PMID 17183730]; indometacin [PMID 28628672]; ivermectin [PMID 32959892]; ozone [PMID 35430440]; parathion [PMID 22847954]; perfluorooctane-1-sulfonic acid [PMID 27153767]; perfluorooctanoic acid [PMID 26879310]; ribonucleotide; rotenone [PMID 33512557]; terbufos [PMID 22847954]; urethane [PMID 28818685]; valproic acid [PMID 17183730].
SRP9 is in a complex with G3BP1; RORA.